docosanoyl-AMP + holo-[(phenol)carboxyphthiodiolenone synthase] = docosanoyl-[(phenol)carboxyphthiodiolenone synthase] + AMP + H(+)
Rhea reaction RHEA:59204

Participants:
- docosanoyl-AMP [docosanoyl-AMP(1−)]: CHEBI:142980; formula C32H55N5O8P, charge -1; SMILES CCCCCCCCCCCCCCCCCCCCCC(=O)OP(=O)([O-])OC[C@H]1O[C@@H](n2cnc3c(N)ncnc32)[C@H](O)[C@@H]1O
- holo-[(phenol)carboxyphthiodiolenone synthase]: GENERIC:14271; reactive part O-(pantetheine-4'-phosphoryl)-L-serine residue (CHEBI:64479)
- docosanoyl-[(phenol)carboxyphthiodiolenone synthase]: GENERIC:14987; reactive part O-(S-docosanoylpantetheine-4'-phosphoryl)-L-serine residue (CHEBI:142238)
- AMP [adenosine 5'-monophosphate(2−)]: CHEBI:456215; formula C10H12N5O7P, charge -2; SMILES Nc1ncnc2c1ncn2[C@@H]1O[C@H](COP(=O)([O-])[O-])[C@@H](O)[C@H]1O
- H(+) [hydron]: CHEBI:15378; formula H, charge 1; SMILES [H+]
Reaction SMILES (left to right): CCCCCCCCCCCCCCCCCCCCCC(=O)OP(=O)([O-])OC[C@H]1O[C@@H](N2/C=N\C3=C2N=CN=C3N)[C@H](O)[C@@H]1O.*N[C@@H](COP(=O)([O-])OCC(C)(C)[C@@H](O)C(=O)NCCC(=O)NCCS)C(*)=O>>*N[C@@H](COP(=O)([O-])OCC(C)(C)[C@@H](O)C(=O)NCCC(=O)NCCSC(=O)CCCCCCCCCCCCCCCCCCCCC)C(*)=O.NC1=NC=NC2=C1N=CN2[C@@H]1O[C@H](COP(=O)([O-])[O-])[C@@H](O)[C@H]1O.[H+]
Status: approved, chemically balanced.
Cross-references: MetaCyc RXN-18544
Comment: RHEA:59204 part of RHEA:59160
Specific form of: a long-chain fatty acyl-AMP + holo-[(phenol)carboxyphthiodiolenone synthase] = a long-chain fatty acyl-[(phenol)carboxyphthiodiolenone synthase] + AMP + H(+) (RHEA:64664)

Literature: PMID:25561717, PMID:20553505, PMID:9201977
